D-malate degradation

Organism: Escherichia coli K-12 MG1655
Source: EcoCyc 27.1

Steps:
1. NAD+ + (R)-malate => NADH + CO2 + pyruvate (EC 1.1.1.83; 1.1.1.83-RXN)
   enzyme: D-malate dehydrogenase (decarboxylating), encoded by dmlA (b1800); cofactors: K+, Mg2+; Km (R)-malate 96 µM, NAD+ 94 µM; kcat (R)-malate 11.7 /s; evidence: experimental, PMID 17088549, 21105539, 20233924. Note: Both divalent (Mg2+ or Mn2+) and monovalent (K+, NH4+ or Rb+) cations were required for activity of the enzyme in crude extracts [PMID 21105539]. Activity of the purified enzyme depends on Mg2+ or Mn2+; catalysis is activated by K+ or NH4+ but activity decreases in the presence of Na+. The purified enzyme prefers NAD to NADP [PMID 25160617].

Genes (1): dmlA

Identifier: PWY0-1465
Pathway class: Carboxylates Degradation
Linked pathways: (R)-malate -> (R)-malate [out] + 2 H+ [out] <=> (R)-malate [in] + 2 H+ [in]; pyruvate -> superpathway of glycolysis, pyruvate dehydrogenase, TCA, and glyoxylate bypass
Evidence: experimental
References: PMID 17088549, 21105539, 20233924

Summary:
Under aerobic conditions, E. coli is able to utilize D-malate as the sole source of carbon for growth. D-malate is transported into the cell by the proton motive force-dependent dicarboxylate transporter DctA. A D-malate-specific enzyme, D-malate/3-isopropylmalate dehydrogenase (decarboxylating), decarboxylates D-malate to pyruvate while reducing NAD+. Pyruvate then enters central metabolism via pyruvate dehydrogenase. [PMID 21105539, 17088549, 20233924]

Under anaerobic conditions, fermentation of pyruvate via pyruvate-formate lyase and the pathway of mixed acid fermentation is theoretically feasible, but that route does not produce enough ATP to compensate for the loss of ATP by utilization of the proton motive force during D-malate transport. Thus, D-malate alone is unable to support growth as the sole source of carbon under anaerobic conditions [PMID 20233924].
